LYVE-1 protein (gene LYVE-1, UniProt A5D7P9, BMDBP02229)

Organism: Bos taurus
Type: enzyme
General function: Involved in hyaluronic acid binding

Associated metabolites:
Hyaluronic acid; Hyaluronan